Pathway figure: Engineering lycopene biosynthesis in Y
Paper: Host and Pathway Engineering for Enhanced Lycopene Biosynthesis in Yarrowia lipolytica. Cory Schwartz, et al. Front Microbiol. 2017;8:2233. PMC5727423, FIGURE 1
Text mining of the figure suggests these Homo sapiens genes: IDI1, HMGB1

Caption: Engineering lycopene biosynthesis in Y. lipolytica. (A) Schematic of the lycopene biosynthetic pathway from acetyl-CoA. For simplicity, cofactors and ATP consumption is not shown. (B) Summary of strategies attempted in this work. Items shown in green enhanced lycopene yield, while items shown in red reduced lycopene yield.
